Drug: Icosapent (INN)
KEGG drug D08061
Also called: Eicosapentaenoic acid

Properties
- Formula: C20H30O2
- Exact mass: 302.2246
- Mol weight: 302.45

Efficacy
- Anticoagulant, Platelet aggregation inhibitor

Comment
- Same as: C06428

Cross-references
- CAS: 10417-94-4
- PubChem: 96024753
- PDB-CCD: EPA[PDBj]
- LigandBox: D08061
- NIKKAJI: J343.473G
